RAB11FIP3: pathway-derived functional interactions
Reactome functional interaction network. Organism: Homo sapiens.

- RAB11FIP3 is functionally linked, without direction, to [same complex, shared input] ARF4, ARF6, ASAP1, EXOC1, EXOC2, EXOC3, EXOC4, EXOC5, EXOC6, EXOC7, EXOC8, PKD1, RAB11A, RAB3IP, RAB8A, RHO.
- RAB11FIP3 is functionally linked, without direction, to [same complex] CNGA2, CNGA4, CNGB1.